Relations of Homo sapiens CDC40 in Comparative Toxicogenomics Database, through Pathway Commons
This database curates links between chemicals and genes. Its gene-to-gene pairs are inferred by rule, often only because both genes are linked to the same chemical, so the cited papers may not show a direct effect.

CDC40 has its expression controlled by INS [PMID 28628672]; NOG [PMID 27188386].
CDC40 is affected by 3-isobutyl-1-methyl-7H-xanthine [PMID 28628672]; 4,4'-sulfonyldiphenol [PMID 28628672]; 5-fluorouracil [PMID 16803524]; FR900359 [PMID 37730182]; Resveratrol [PMID 23557933]; aflatoxin B1 [PMID 27153756]; benzo[a]pyrene diol epoxide I [PMID 26238291]; cisplatin [PMID 16803524]; cobalt dichloride [PMID 19376846]; copper(II) oxide [PMID 22077320]; copper(II) sulfate [PMID 19549813]; cyclosporin A [PMID 25562108]; dexamethasone [PMID 28628672]; dorsomorphin [PMID 27188386]; doxorubicin [PMID 29803840]; indometacin [PMID 28628672]; pinostrobin [PMID 37164308]; polycyclic arene [PMID 22579512]; resorcinol [PMID 22623647]; ribonucleotide; silicon dioxide [PMID 25895662]; trichostatin A [PMID 24935251, 26272509, 27188386].